Organism: Escherichia coli K-12 MG1655
EC: 6.1.1.2
Location: Cytoplasm
General function: Involved in nucleotide binding
Specific function: ATP + L-tryptophan + tRNA(Trp) = AMP + diphosphate + L-tryptophyl-tRNA(Trp)

Reactions:
Adenosine triphosphate + tRNA(Trp) + L-Tryptophan <=> Adenosine monophosphate + Pyrophosphate + L-Tryptophanyl-tRNA(Trp)
Adenosine triphosphate + L-Tryptophan + tRNA(Trp) <=> Adenosine monophosphate + Pyrophosphate + L-Tryptophanyl-tRNA(Trp)
L-Tryptophan + Adenosine triphosphate + Hydrogen ion + tRNA(Trp) => Adenosine monophosphate + Pyrophosphate + L-tryptophyl-tRNA(Trp)
Adenosine triphosphate + L-Tryptophan + tRNA(Trp) => Adenosine monophosphate + Pyrophosphate + L-tryptophyl-tRNA(Trp)

Metabolites:
Adenosine monophosphate; Adenosine triphosphate; Hydrogen ion; L-Tryptophan; Pyrophosphate

Gene Ontology:
Component: cell part; cytoplasm; intracellular part
Function: adenyl nucleotide binding; adenyl ribonucleotide binding; aminoacyl-tRNA ligase activity; ATP binding; binding; catalytic activity; ligase activity; ligase activity, forming aminoacyl-tRNA and related compounds; ligase activity, forming carbon-oxygen bonds; nucleoside binding; nucleotide binding; purine nucleoside binding; tryptophan-tRNA ligase activity
Process: biosynthetic process; cellular macromolecule biosynthetic process; cellular macromolecule metabolic process; macromolecule biosynthetic process; macromolecule metabolic process; metabolic process; ncRNA metabolic process; RNA metabolic process; translation; tRNA aminoacylation; tRNA aminoacylation for protein translation; tRNA metabolic process; tryptophanyl-tRNA aminoacylation

References:
PMID 9278503, PMID 7042706, PMID 6171561, PMID 16738553, PMID 7603433, PMID 8555191, PMID 334569

Protein: Tryptophanyl-tRNA synthetase (trpS, b3384, UniProt P00954); also called Tryptophan--tRNA ligase, TrpRS